Text mining of the figure suggests these Homo sapiens genes: ACTA2, ACTG2, ACTB, HAS1, ACTC1, ACTA1, ACTG1, RPGRIP1L

Caption: Model for HAS biogenesis and crosstalk with the ftm gene cluster. (a) Putative has biosynthetic pathway (A = adenylation, T = thiolation, C = condensation domains,), (*) order of enzyme activity unclear. (b) ftm gene cluster expression in two has mutants.
Paper: A Nonribosomal Peptide Synthetase-derived Iron(III) Complex from the Pathogenic Fungus Aspergillus fumigatus. Wen-Bing Yin, et al. J Am Chem Soc. ;135(6):2064-2067. PMC3590312, Figure 2
Pathway figure: Model for HAS biogenesis and crosstalk with the ftm gene cluster
